bendiocarb
organism not stated, Comparative Toxicogenomics Database, MeSH C007725

Bendiocarb results in decreased activity of protein:
- ACHE (PMID 21251949)
